Pathway figure: Radiotherapy: Brightness and darkness in the era of immunotherapy
Paper: Radiotherapy: Brightness and darkness in the era of immunotherapy. Danyi Zhai, et al. Transl Oncol. 2022 May;19:101366. PMC8881489, F1
Text mining of the figure suggests these Homo sapiens genes: CD28, CD80, CD86, HMGB1, CGAS, CXCL10, CXCL9, CXCL11

Caption: Radiotherapy induces antitumor immune response in several aspects. (1.5-column). a. Irradiation of local tumor induces DNA DSBs and genomic instability, which induce cell death and cellular senescence. b. Radiotherapy increases the expression of MHC class I and induces the exposure of calreticulin in the cell surface. c. dsDNA and mtDNA initiate cGAS-STING signaling pathway and promote the transcription and secretion of type I IFN. d. Type I IFN stimulates the receptors on tumor cells, DCs and T cells, thus remodeling inflammatory microenvironment. e. Radiotherapy increases the secretion of DAMPs, including HMGB1 and ATP, which enhance immunogenicity and drive the recruitment of immune cells. f. Extracellular dsDNA also initiates cGAS-STING signaling pathway in DCs. g. Radiotherapy promotes the release of TAAs. DCs uptake TAAs and play the role of antigen presentation. h. DCs present antigens and prime T cells, thus increase the diversity of TCR repertoire and T cell clonality. i. Activated T cells recognize and kill residual tumor cells. j. Radiotherapy stimulates tumor cells and stromal cells and initiates the production and release of chemokines, such as CXCL9, CXCL10, CXCL11 and CXCL16. k. Chemokines including CXCL9, CXCL10, CXCL11 and CXCL16 lead to the infiltration of DCs, macrophages and T cells, further promoting inflammatory tumor microenvironment. l. Activated T cells potentially attack non­irradiated metastases in the distance. DSBs, double-strand breaks; dsDNA, double-strand DNA; mtDNA, mitochondrial DNA; IFN, interferon; IFN-R, IFN receptor; DC, Dendritic cell; DAMP, damage-associated molecular pattern; HMGB1, high mobility group box-1; TLRs, toll-like receptors; TCR, T cell receptor.
